Target: CRABP2+RARG
Organism: Homo sapiens
Identifier: complex of P13631_P29373

Regulation collected from pathway and interaction resources:
- Signalling regulators without a cited paper, each acts on CRABP2+RARG: ALDH1A1, ALDH1A2, ALDH1A3 [CellChatDB, CellPhoneDB]

Intercellular roles and location: intracellular, receptor, transmembrane